# chp
Organism: Drosophila melanogaster
Protein name: Chaoptin

Receptors in cell-cell communication lists:
1. chp (Chaoptin): listed by FlyPhoneDB2; other; high rank; annotation